Malonyl-CoA biosynthesis in Oceanobacillus iheyensis (strain DSM 14371 / CIP 107618 / JCM 11309 / KCTC 3954 / HTE831)

Class: Lipid metabolism

Sub-pathway: malonyl-CoA from acetyl-CoA
Step 1 of 1: Acetyl-coenzyme A carboxylase carboxyl transferase subunit alpha, gene accA (OB2173), UniProt Q8EPD5, EC 2.1.3.15
  N(6)-carboxybiotinyl-L-lysyl-[protein] + acetyl-CoA = N(6)-biotinyl-L-lysyl-[protein] + malonyl-CoA [RHEA:54728]
  Location: Cytoplasm
  Evidence for the pathway: by sequence model
Step 1 of 1: Acetyl-coenzyme A carboxylase carboxyl transferase subunit beta, gene accD (OB2174), UniProt Q8EPD4, EC 2.1.3.15
  N(6)-carboxybiotinyl-L-lysyl-[protein] + acetyl-CoA = N(6)-biotinyl-L-lysyl-[protein] + malonyl-CoA [RHEA:54728]
  Cofactors: Zn(2+)
  Location: Cytoplasm
  Function: Component of the acetyl coenzyme A carboxylase (ACC) complex. Biotin carboxylase (BC) catalyzes the carboxylation of biotin on its carrier protein (BCCP) and then the CO(2) group is transferred by the transcarboxylase to acetyl-CoA to form malonyl-CoA.
  Evidence for the pathway: by sequence model
